MNXR145280: Isobutyryl-CoA mutase

Reaction: butanoyl-CoA = 2-methylpropanoyl-CoA
Mass and charge balanced.
EC numbers: 5.4.99.13 (isobutyryl-CoA mutase)

The same reaction in each source database:
- BiGG IBTMr (Isobutyryl-CoA mutase): Isobutyryl-CoA = Butanoyl-CoA
- KEGG R01181 (2-methylpropanoyl-CoA CoA-carbonylmutase): 2-Methylpropanoyl-CoA <=> Butanoyl-CoA
- MetaCyc ISOBUTYRYL-COA-MUTASE-RXN: isobutanoyl-CoA <=> butanoyl-CoA
- Rhea 13141: 2-methylpropanoyl-CoA = butanoyl-CoA
- SABIO-RK 1418: 2-Methylpropanoyl-CoA = Butanoyl-CoA
- ModelSEED rxn00877 (2-Methylpropanoyl-CoA CoA-carbonylmutase; 2-methylpropanoyl-CoA CoA-carbonylmutase; R01181; butyryl-CoA:isobutyryl-CoA mutase; isobutyryl coenzyme A mutase; isobutyryl-CoA mutase): Isobutyryl-CoA = Butyryl-CoA
